Organism: Homo sapiens

Steps, following the curated links (steps without a link are placed after those that make their inputs):

1. Expression of NRF1
The NRF1 gene is transcribed to yield mRNA and the mRNA is translated to yield protein. NRF1 protein is located in the nucleus where it regulates transcription.
NRF1 gene → NRF1
Location: nucleoplasm
Positive regulators: p-PPARGC1A
Where:
  p-PPARGC1A = any of p-T178,S539-PPARGC1A, p-T263,S266,T299-PPARGC1A
  p-T178,S539-PPARGC1A: with O-phospho-L-threonine at 178, O-phospho-L-serine at 539
  p-T263,S266,T299-PPARGC1A: with O-phospho-L-threonine at 263, O-phospho-L-serine at 266, O-phospho-L-threonine at 299
Evidence (PubMed): 7629110
Follows, from another pathway: AMPK phosphorylates PPARGC1A; p38 MAPK phosphorylates PPARGC1A
Followed by: step 14, step 17, step 6, step 2, step 3, step 10, step 8

2. NRF1:p-PPARGC1A, NRF2 bind the TFAM promoter
PRC (PPRC1) binds NRF1 and coactivates genes regulated by NRF1 (Andersson and Scarpulla 2001, Vercauteren et al. 2008).
NRF1 + TFAM gene + p-PPARGC1A + NRF2 → TFAM gene:NRF1:p-PPARGC1A:NRF2
Location: nucleoplasm
Where:
  NRF2 = complex of GABPA, GABPB1-2, GABPB1-4, GABPB1-1, GABPB1-3
  TFAM gene:NRF1:p-PPARGC1A:NRF2 = complex of NRF1, TFAM gene, p-PPARGC1A, NRF2
Evidence (PubMed): 11340167, 18343819
Followed by: step 4

3. NRF1, PPRC1, NRF2 bind the TFAM promoter
PRC (PPRC1) binds NRF1 and coactivates genes regulated by NRF1 (Andersson and Scarpulla 2001, Vercauteren et al. 2008).
NRF1 + TFAM gene + NRF2 + PPRC1 → TFAM gene:NRF1:NRF2:PPRC1
Location: nucleoplasm
Where:
  TFAM gene:NRF1:NRF2:PPRC1 = complex of NRF1, TFAM gene, NRF2, PPRC1
Evidence (PubMed): 11340167, 18343819
Followed by: step 4

4. Expression of TFAM
The TFAM gene is transcribed in the nucleus to yield mRNA and the mRNA is translated to yield precursor protein in the cytosol.
TFAM gene [nucleoplasm] → TFAM(1-246) [cytosol]
Positive regulators: TFAM gene:NRF1:NRF2:p-PPARGC1A,PPRC1 [nucleoplasm]
Where:
  TFAM gene:NRF1:NRF2:p-PPARGC1A,PPRC1 = any of TFAM gene:NRF1:NRF2:PPRC1, TFAM gene:NRF1:p-PPARGC1A:NRF2
Evidence (PubMed): 10412986, 8108407, 8333869, 11340167
Followed by: step 5

5. TFAM translocates from the cytosol to the mitochondrial matrix
TFAM is encoded in the nucleus, synthesized as a precursor in the cytosol, and imported into the mitochondrial matrix (presumably by the SAM50 complex and the TIM23:PAM complex, reviewed in van der Laan et al. 2006). In the mitochondrial matrix TFAM binds the light strand promoter of mitochondrial DNA and regulates transcription.
TFAM(1-246) [cytosol] → TFAM [mitochondrial matrix]
Evidence (PubMed): 16911507
Leads on, in another pathway, to: TFAM binds to mitochondrial promoters

6. NRF1:PPARGC1B binds the ATP5B promoter
As inferred from mouse, PGC-1beta (PPARGC1B) binds NRF1 and coactivates genes regulated by NRF1.
PPARGC1B + NRF1 + ATP5B gene (ATP5F1B) → ATP5B gene:NRF1:PPARGC1B
Location: nucleoplasm
Where:
  ATP5B gene:NRF1:PPARGC1B = complex of PPARGC1B, NRF1, ATP5B gene (ATP5F1B)
Followed by: step 7

7. Expression of ATP5B
The ATP5B (ATP synthase beta subunit) gene is transcribed in the nucleus to yield mRNA and the mRNA is translated in the cytosol to yield the ATP5B precursor, which is then imported into the mitochondrial matrix. ATP5B is a peripheral membrane protein located at the matrix face of the inner membrane within the ATP synthase complex (reviewed in Leyva et al. 2003).
ERR1 (ERRalpha) probably interacts with PGC-1beta to activate expression of ATP5B (Shao et al. 2010).
ATP5B gene (ATP5F1B) [nucleoplasm] → ATP5F1B [mitochondrial matrix]
Positive regulators: ATP5B gene:NRF1:PPARGC1B [nucleoplasm] | ESRRA [nucleoplasm]
Evidence (PubMed): 12745923, 16890199

8. NRF1:PPARGC1B binds the ALAS1 promoter
As inferred from mouse, PGC-1beta (PPARGC1B) binds NRF1 and coactivates genes regulated by NRF1.
ALAS1 gene + PPARGC1B + NRF1 → ALAS1 gene:NRF1:PPARGC1B
Location: nucleoplasm
Where:
  ALAS1 gene:NRF1:PPARGC1B = complex of ALAS1 gene, PPARGC1B, NRF1
Followed by: step 9

9. Expression of ALAS1
The ALAS1 gene is transcribed to yield mRNA and the mRNA is translated in the cytosol to yield precursor protein. The ALAS1 precursor is imported into the mitochodrial matrix where it catalyzes the synthesis of 5-aminolevulinate from glycine and succinyl-CoA as part of heme biosynthesis.
ERR1 (ERRalpha) probably interacts with coactivator PG-1beta to activate ALAS1 (Shao et al. Shao et al. 2010).
ALAS1 gene [nucleoplasm] → ALAS1 [mitochondrial matrix]
Positive regulators: ALAS1 gene:NRF1:PPARGC1B [nucleoplasm] | PPARA:RXRA Coactivator complex [nucleoplasm] | ESRRA [nucleoplasm]
Where:
  PPARA:RXRA Coactivator complex = complex of Activated PPARA:RXRA, TBL1X, TBL1XR1, Coactivators of PPARalpha
  Activated PPARA:RXRA = complex of PPARA:fatty acid (Activated PPARA), RXRA, Peroxisome Proliferator Receptor Element (PPRE)
  PPARA:fatty acid (Activated PPARA) = complex of Ligands of PPARA, PPARA
  Ligands of PPARA = any of ALA, AA, EPA, LINA, Palm
  ALA = alpha-linolenic acid
  AA = arachidonate
  EPA = all-cis-5,8,11,14,17-icosapentaenoate
  LINA = linoleic acid
  Palm = hexadecanoate
  Coactivators of PPARalpha = any of CREBBP, CARM1, MED1, NCOA1, NCOA2, NCOA6, HELZ2, SMARCD3, TGS1, CHD9, BIL
  BIL = bilirubin(2-)
Evidence (PubMed): 18719978, 11267664
Follows, from another pathway: Fatty acid ligands activate PPARA

10. NRF1:PPARGC1B binds the CYCS promoter
As inferred from mouse, PGC-1beta (PPARGC1B) binds NRF1 and coactivates genes regulated by NRF1.
PPARGC1B + NRF1 + CYCS gene → NRF1:PGC-1beta:CYCS
Location: nucleoplasm
Where:
  NRF1:PGC-1beta:CYCS = complex of PPARGC1B, NRF1, CYCS gene
Followed by: step 11

11. Expression of CYCS
The gene encoding cytochrome c (CYCS) is transcribed in the nucleus to yield mRNA and the mRNA is translated in the cytosol to yield the precursor of cytochrome c, which is then imported into the mitochodrial matrix and associates with the matrix face of the inner membrane.
As inferred from rat, PGC-1beta activates expression of cytochrome c (CYCS) (Lin et al. 2003).
ERR1 (ERRalpha) probably interacts with coactivator PGC-1beta to activate expression of cytochrome c (CYCS) (Shao et al. 2010).
CYCS gene [nucleoplasm] → CYCS [cytosol]
Positive regulators: ESRRA [nucleoplasm] | NRF1:PGC-1beta:CYCS [nucleoplasm]
Evidence (PubMed): 16908542

12. Expression of GABPA (NRF2 alpha subunit)
The GABPA (NRF2 alpha subunit) gene is transcribed to yield mRNA and the mRNA is translated to yield protein. Two subunits of GABPA bind two subunits of GABPB1 to form Nuclear respiratory factor 2 (NRF2).
As inferred from mouse, NRF2 binds the promoter of the GABPA (NRF2 alpha subunit) gene and enhances transcription.
GABPA gene → GABPA
Location: nucleoplasm
Positive regulators: NRF2 | p-PPARGC1A
Evidence (PubMed): 7799916
Follows, from another pathway: AMPK phosphorylates PPARGC1A; p38 MAPK phosphorylates PPARGC1A
Followed by: step 13

13. Formation of NRF2
Five subunits (alpha, beta-1, beta-2, gamma-1, gamma-2) assemble to form the DNA-binding transcription factor NRF2 (Gugneja et al. 1995).
GABPA + GABPB1-2 + GABPB1-4 + GABPB1-1 + GABPB1-3 → NRF2
Location: nucleoplasm
Evidence (PubMed): 7799916
Followed by: step 14, step 17, step 15, step 24, step 20, step 21, step 22, step 18, step 23

14. NRF1:p-PPARGC1A, NRF2 bind the TFB1M promoter
PGC-1alpha (PPARGC1A) binds NRF1 and coactivates genes regulated by NRF1 (Gleyzer et al. 2005, Vercauteren et al. 2008, inferred from mouse in Wu et al. 1999).
NRF1 + p-PPARGC1A + NRF2 + TFB1M gene → TFB1M gene:NRF1:p-PPARGC1A:NRF2
Location: nucleoplasm
Where:
  TFB1M gene:NRF1:p-PPARGC1A:NRF2 = complex of NRF1, p-PPARGC1A, TFB1M gene, NRF2
Evidence (PubMed): 10412986, 15684387
Follows, from another pathway: AMPK phosphorylates PPARGC1A; p38 MAPK phosphorylates PPARGC1A
Followed by: step 16

15. NRF1, PPRC1:HCFC1:NRF2 bind the TFB1M promoter
Both PRC (PPRC1) and NRF2 bind HCF1 (Vercauteren et al. 2008). PRC, like PGC-1alpha, can coactivate NRF2 (Gleyzer et al. 2005).
NRF1 + NRF2 + TFB1M gene + HCFC1 + PPRC1 → TFB1M gene:NRF1:NRF2:HCFC1:PPRC1
Location: nucleoplasm
Where:
  TFB1M gene:NRF1:NRF2:HCFC1:PPRC1 = complex of NRF1, NRF2, TFB1M gene, HCFC1, PPRC1
Evidence (PubMed): 15684387, 18343819
Followed by: step 16

16. Expression of TFB1M
The TFB1M gene is transcribed to yield mRNA and the mRNA is translated to yield precursor protein in the cytosol (McCulloch et al. 2002, Gleyzer et al. 2005, Vercauteren et al. 2008, Cotney et al. 2009). The TFB1M precursor is then imported into the mitochondiral matrix where it acts as both a 12S RNA methylase and a DNA-binding transcription factor (inferred from mouse in Metodiev et al. 2009).
TFB1M gene [nucleoplasm] → TFB1M [mitochondrial matrix]
Positive regulators: TFB1M gene:NRF1:NRF2:p-PPARGC1A,PPRC1 [nucleoplasm]
Where:
  TFB1M gene:NRF1:NRF2:p-PPARGC1A,PPRC1 = any of TFB1M gene:NRF1:NRF2:HCFC1:PPRC1, TFB1M gene:NRF1:p-PPARGC1A:NRF2
Evidence (PubMed): 19356719, 15684387, 19417006, 18343819, 11809803

17. NRF1:p-PPARGC1A, NRF2 bind the TFB2M promoter
PGC-1alpha (PPARGC1A) binds NRF1 and coactivates genes regulated by NRF1 (Gleyzer et al. 2005, Vercauteren et al. 2008, inferred from mouse in Wu et al. 1999).
NRF1 + TFB2M gene + p-PPARGC1A + NRF2 → TFB2M gene:NRF1:p-PPARGC1A:NRF2
Location: nucleoplasm
Where:
  TFB2M gene:NRF1:p-PPARGC1A:NRF2 = complex of NRF1, TFB2M gene, p-PPARGC1A, NRF2
Evidence (PubMed): 10412986, 15684387
Follows, from another pathway: AMPK phosphorylates PPARGC1A; p38 MAPK phosphorylates PPARGC1A
Followed by: step 19

18. NRF1, PPRC1:HCFC1:NRF2 bind the TFB2M promoter
Both PRC (PPRC1) and NRF2 bind HCF1 (Vercauteren et al. 2008). PRC, like PGC-1alpha, can coactivate NRF2 (Gleyzer et al. 2005).
NRF1 + TFB2M gene + NRF2 + HCFC1 + PPRC1 → TFB2M gene:NRF1:NRF2:HCFC1:PPRC1
Location: nucleoplasm
Where:
  TFB2M gene:NRF1:NRF2:HCFC1:PPRC1 = complex of NRF1, TFB2M gene, NRF2, HCFC1, PPRC1
Evidence (PubMed): 15684387, 18343819
Followed by: step 19

19. Expression of TFB2M
The TFB2M gene is transcribed to yield mRNA and the mRNA is translated to yield protein. The TFB2M precursor is then imported into the mitochondiral matrix where it acts as both a 12S RNA methylase and a DNA-binding transcription factor (Gleyzer et al. 2005, Cotney and Shadel 2006, Vercauteren et al. 2008).
TFB2M gene [nucleoplasm] → TFB2M [mitochondrial matrix]
Positive regulators: TFB2M gene:NRF1:NRF2:p-PPARGC1A,PPRC1 [nucleoplasm]
Where:
  TFB2M gene:NRF1:NRF2:p-PPARGC1A,PPRC1 = any of TFB2M gene:NRF1:NRF2:HCFC1:PPRC1, TFB2M gene:NRF1:p-PPARGC1A:NRF2
Evidence (PubMed): 15684387, 18343819, 17031457
Leads on, in another pathway, to: Association of TFAM:mt promoter complex with POLRMT:TFB2M

20. Expression of mTERF
The mTERF gene is transcribed in the nucleus to yield mRNA and the mRNA is translated in the cytosol to yield precursor protein. mTERF is imported into the mitochondrial matrix where it plays a role in terminating transcription.
MTERF gene (MTERF1) [nucleoplasm] → MTERF (MTERF1) [mitochondrial matrix]
Positive regulators: NRF2 [nucleoplasm]
Evidence (PubMed): 19951946
Leads on, in another pathway, to: Association of mTERF with the termination sequence

21. Expression of SSBP1
The SSBP1 (mtSSB) gene is transcribed in the nucleus to yield mRNA and the mRNA is translated in the cytosol to yield precursor protein. The precursor SSBP1 is imported into the mitochondiral matrix where it binds single-stranded DNA.
SSBP1 gene [nucleoplasm] → SSBP1 [mitochondrial matrix]
Positive regulators: NRF2 [nucleoplasm]
Evidence (PubMed): 19951946

22. Expression of POLG2
The POLG2 gene is transcribed to yield mRNA and the mRNA is translated in the cytosol to yield precursor protein.POLG2 is imported into the mitochondrial matrix where it functions in DNA replication.
POLG2 gene [nucleoplasm] → POLG2(?-485) [mitochondrial matrix]
Positive regulators: NRF2 [nucleoplasm]
Evidence (PubMed): 19951946

23. Expression of PEO1
The TWINKLE (TWNK, PEO1) gene is transcribed to yield mRNA and the mRNA is translated in the cytosol to yield precursor protein. TWNK protein is imported into the mitochondrial matrix where it may play a role in DNA replication.
TWNK gene [nucleoplasm] → TWNK [mitochondrial matrix]
Positive regulators: NRF2 [nucleoplasm]
Evidence (PubMed): 19951946

24. Expression of POLRMT
The POLRMT (mitochondrial RNA polymerase) gene is transcribed in the nucleus to yield mRNA and the mRNA is translated in the cytosol to yield POLRMT precursor, which is then imported into the mitochondria matrix. In the mitochondrial matrix POLRMT transcribes mitochondrial DNA.
POLRMT gene [nucleoplasm] → POLRMT [mitochondrial matrix]
Positive regulators: NRF2 [nucleoplasm]
Evidence (PubMed): 19951946, 16079853
Leads on, in another pathway, to: Association of TFAM:mt promoter complex with POLRMT:TFB2M

25. CaMK4 phosphorylates CREB1
The cAMP-responsive element binding protein (CREB), a key regulator of gene expression, is activated by phosphorylation on Ser-133. Several different protein kinases possess the capability of driving this phosphorylation, making it a point of convergence for multiple intracellular signaling cascades. Work in neurons has indicated that physiologic synaptic stimulation recruits a fast calmodulin kinase IV (CaMKIV)-dependent pathway that dominates early signaling to CREB. Activated CaMKIV (CAMK4) phosphorylates CREB1 at S133, thereby initiating the transcription of CREB1-regulated set of genes, leading to protein synthesis and long lasting changes that underlie synaptic plasticity.
ATP + CREB1 → ADP + p-S133-CREB1
Location: nucleoplasm
Catalysed by: p-S12.S13,T200-CAMK4:CALM1:4xCa2+, calcium/calmodulin-dependent protein kinase activity (EC 2.7.11.17)
Where:
  p-S133-CREB1: with O-phospho-L-serine at 133
  p-S12.S13,T200-CAMK4:CALM1:4xCa2+ = complex of CALM1:4xCa2+, p-S12,S13,T200-CAMK4
  CALM1:4xCa2+ = complex of 4 Ca2+, CALM1
  p-S12,S13,T200-CAMK4: with O-phospho-L-serine at 12, O-phospho-L-serine at 13, O-phospho-L-threonine at 200
Evidence (PubMed): 19001277
Follows, from another pathway: CAMK4 autophosphorylates
Followed by: step 26
Leads on, in another pathway, to: Dimerization of p-S133-CREB1

26. PPARGC1A gene produces PPARGC1A
The PPARGC1A gene is transcribed to yield mRNA and the mRNA is translated to yield PPARGC1A protein (Larrouy et al. 1999, Knutti et al. 2000, Pilegaard et al. 2003). PPARGC1A protein functions as a coactivator of transcription factors and is located in the nucleus.
PGC-1alpha (PPARGC1A) enhances expression of its own gene in mouse (Jager et al.2007) and in rat hepatocytes (Lin et al. 2003)
As inferred from mouse homologs in liver (Herzig et al. 2001) and brown adipose tissue (Cao et al. 2004), phosphorylated CREB enhances expression of PPARGC1A (PGC-1alpha) (Handschin et al. 2003, Yoshioka et al. 2009). CRTC proteins (TORC proteins) coactivate the activation by CREB (Wu et al. 2006). CREB is phosphorylated in response to cAMP
As inferred from mouse, MEF2C or MEF2D with PGC-1alpha activate expression of PGC-1alpha (Handschin et al. 2003).
NR1D1 (REV-ERBA) binds heme and the promoter of the PGC-1alpha (PPARGC1A) gene (Wu et al. 2009). The REV-ERBA:heme complex recruits the corepressors NCoR and HDAC3 and represses transcription (Wu et al. 2009). PPARGC1A coactivates transcription by transcription factors to regulate genes such as PPARA, which is involved in mitochondrial biogenesis and energy metabolism (reviewed in .Desvergne and Wahli 1999, Sun et al. 2025).
As inferred from mouse, phosphorylated ATF2 binds the PGC-1alpha promoter and enhances expression (Cao et al. 2004, Akimoto et al. 2005, Wright et al. 2007, Akimoto et al. 2008). Intracellular calcium acting via p38 MAPK is believed to activate (phosphorylate) ATF2.
PPARGC1A gene → PPARGC1A
Location: nucleoplasm
Positive regulators: MEF2C,D:PPARGC1A | p-PPARGC1A | p-S133-CREB1:CRTC1,2,3:PPARGC1A gene | p-T69,T71-ATF2
Inhibited by: NR1D1:heme:Corepressors:PPARGC1A gene
Where:
  NR1D1:heme:Corepressors:PPARGC1A gene = complex of PPARGC1A gene, NR1D1 (REV-ERBA):heme:Corepressor
  NR1D1 (REV-ERBA):heme:Corepressor = complex of NCOR1, NR1D1 (REV-ERBA):heme, HDAC3
  NR1D1 (REV-ERBA):heme = complex of NR1D1, ferriheme b
  MEF2C,D:PPARGC1A = complex of MEF2C,D, PPARGC1A
  MEF2C,D = any of MEF2C, MEF2D
  p-S133-CREB1:CRTC1,2,3:PPARGC1A gene = complex of PPARGC1A gene, p-S133-CREB1, CRTC1,2,3
  CRTC1,2,3 = any of CRTC1, CRTC2, CRTC3
  p-T69,T71-ATF2: with O-phospho-L-threonine at 71, O-phospho-L-threonine at 69
Evidence (PubMed): 10713165, 10529898, 12563009, 10643692, 39513608
Followed by: step 28, step 29, step 27
Leads on, in another pathway, to: RORA,B,C, EP300, PPARGC1A, NRIP1 bind BMAL1 (ARNTL) gene; RORA,C and coactivators bind the CLOCK gene; RORA,C and coactivators bind the NR1D1 (REV-ERBA) gene

27. Expression of SIRT3
The SIRT3 gene is transcribed to yield mRNA and the mRNA is translated in the cytosol to yield precursor protein. SIRT3 is imported into the mitochondrial matrix where it deacetylates, and hence activates, target proteins
As inferred from mouse, PGC-1alpha (PPARGC1A) activates expression of SIRT3 (Kong et al. 2010).
SIRT3 gene [nucleoplasm] → SIRT3(?-399) [mitochondrial matrix]
Positive regulators: p-PPARGC1A [nucleoplasm]
Evidence (PubMed): 16079181, 18215119, 17437997, 12374852

28. Expression of ESRRA (ERR1, ERRalpha)
The ERR1 (ERRalpha) gene is transcribed to yield mRNA and the mRNA is translated to yield protein. ERR1 is a nuclear receptor that interacts with PPARGC1A (PGC-1alpha) and regulates energy metabolism.
ESRRA gene → ESRRA
Location: nucleoplasm
Positive regulators: p-PPARGC1A
Evidence (PubMed): 9178750, 9286700

29. Expression of PERM1
As inferred from the mouse homolog, the PERM1 gene is transcribed to yield mRNA, the mRNA is translated to yield protein. The PERM1 gene is expressed selectively in muscle where it is activated by PPARGC1A via the estrogen receptor ESRRA, which binds regulatory regions of the PERM1 gene. In mouse, Perm1 expression in adult skeletal muscle promotes mitochondrial biogenesis, oxidative capacity and vascularization, without affecting fiber type switching. In mouse, expression of Perm1 is activated by exercise.
PERM1 gene → PERM1
Location: nucleoplasm
Positive regulators: ESRRA

30. SIRT4 transfers ADPRib to GLUD
Sirtuin 4 (SIRT4) is a mitochondrial ADP-ribosyltransferase and deacetylase. It uses NAD+ to ADP-ribosylate glutamate dehydrogenase (GLUD), reducing its enzyme activity by at least 50%, leading to reduced insulin secretion in pancreatic beta cells (Haigis et al. 2006, Ahuja et al. 2007).
NAD + GLUD → RibC-GLUD + NAM
Location: mitochondrial matrix
Catalysed by: SIRT4:Zn2+, NAD+ poly-ADP-ribosyltransferase activity (active unit: SIRT4) (EC 2.4.2.30)
Where:
  GLUD = any of GLUD1, GLUD2
  RibC-GLUD = any of RibC-GLUD1, RibC-GLUD2
  RibC-GLUD1: with adenosine diphosphoribosyl (ADP-ribosyl) modified residue
  RibC-GLUD2: with adenosine diphosphoribosyl (ADP-ribosyl) modified residue
  NAM = nicotinamide
  SIRT4:Zn2+ = complex of SIRT4, Zn2+
Evidence (PubMed): 17715127, 16959573

31. SIRT3 deacetylates ACCS2, GLUD, IDH2, SOD2
Sirtuin 3 (SIRT3) is the most extensively studied of the mitochondrial sirtuins. It deacetylates and thereby activates Acetyl-CoA synthetase 2 (ACCS2), Glutamate dehydrogenase (GLUD), Isocitrate dehydrogenase 2 (IDH2) and Superoxide dismutase 2 (SOD2) (Schwer et al. 2006, Lombard et al. 2007, Schlicker et al. 2008, Tao et al. 2010).
NAD + Ack-ACCS2,AcK-GLUD,AcK-IDH2,Ack-SOD2 → ACCS2,GLUD,IDH2,SOD2 + 2'-O-acetyl-ADP-ribose + NAM
Location: mitochondrial matrix
Catalysed by: SIRT3(?-399):Zn2+, NAD-dependent protein lysine deacetylase activity (EC 2.3.1.286)
Where:
  Ack-ACCS2,AcK-GLUD,AcK-IDH2,Ack-SOD2 = any of AcK-ACSS2, AcK-GLUD, AcK-IDH2, AcK-SOD2
  AcK-ACSS2: with N6-acetyl-L-lysine at 418
  AcK-GLUD = any of Ack-GLUD1, AcK-GLUD2
  Ack-GLUD1: with N6-acetyl-L-lysine
  AcK-GLUD2: with N6-acetyl-L-lysine
  AcK-IDH2: with N6-acetyl-L-lysine at 413
  AcK-SOD2: with N6-acetyl-L-lysine at 122
  ACCS2,GLUD,IDH2,SOD2 = any of ACSS2, GLUD, IDH2, SOD2
  2'-O-acetyl-ADP-ribose = 2''-O-acetyl-ADP-D-ribose(2-)
  SIRT3(?-399):Zn2+ = complex of SIRT3(?-399), Zn2+
Evidence (PubMed): 16788062, 21172655, 17923681, 18680753

32. SIRT5 deacetylates Cytochrome C
Sirtuin 5 has been shown to deacetylate Cytochrome C in the the mitochondrial intermembrane space (Schlicker et al. 2008). The functional significance of this is unknown (Bao & Sack 2010).
NAD + AcK-CYCS → NAM + 2'-O-acetyl-ADP-ribose + CYCS
Location: mitochondrial intermembrane space
Catalysed by: SIRT5:Zn2+, NAD-dependent protein lysine deacetylase activity (active unit: SIRT5) (EC 2.3.1.286)
Where:
  AcK-CYCS: with N6-acetyl-L-lysine
  SIRT5:Zn2+ = complex of Zn2+, SIRT5
Evidence (PubMed): 20680393, 18680753

Participating genes (54): ACSS2, ALAS1, ATF2, ATP5F1B, CALM1, CAMK4, CARM1, CHD9, CREB1, CREBBP, CRTC1, CRTC2, CRTC3, CYCS, ESRRA, GABPA, GABPB1, GLUD1, GLUD2, HCFC1, HDAC3, HELZ2, IDH2, MED1, MEF2C, MEF2D, MTERF1, NCOA1, NCOA2, NCOA6, NCOR1, NR1D1, NRF1, PERM1, POLG2, POLRMT, PPARA, PPARGC1A, PPARGC1B, PPRC1, RXRA, SIRT3, SIRT4, SIRT5, SMARCD3, SOD2, SSBP1, TBL1X, TBL1XR1, TFAM, TFB1M, TFB2M, TGS1, TWNK

Name of the pathway: Transcriptional activation of mitochondrial biogenesis
Reactome R-HSA-2151201

Parent pathway: Mitochondrial biogenesis

Phosphorylated PPARGC1A (PGC-1alpha) does not bind DNA directly but instead interacts with other transcription factors, notably NRF1 and NRF2 (via HCF1). NRF1 and NRF2 together with PPARGC1A activate the transcription of nuclear-encoded, mitochondrially targeted proteins such as TFB2M, TFB1M, and TFAM. PGC-1beta and PPRC appear to act similarly to PGC-1alpha but have not been as well studied. Transcription of PPARGC1A itself is upregulated by CREB1 (in response to calcium), MEF2C/D, ATF2, and PPARGC1A. Transcription of PPARGC1A is repressed by NR1D1 (REV-ERBA).
Evidence (PubMed): 19682549, 22265687, 22817841, 19575678, 20933024